ANLN (anillin, actin binding protein)
Signalling relations curated in SPIKE. Organism: Homo sapiens.

- Upstream: TP53 inhibits (-) ANLN by transcription regulation [el-Deiry 1992, PMID 1301998]